Kynurenine Pathway and Kynurenine 3-Monooxygenase Inhibitors
The Kynurenine Pathway and Kynurenine 3-Monooxygenase Inhibitors. Tamera D. Hughes, et al. Molecules. 2022 Jan;27(1):273. PMC8747024, F1

The kynurenine pathway. The kynurenine pathway is the essential metabolic pathway for the catabolism of tryptophan. There have been significant advances in researching the roles this pathway plays in neurodegenerative diseases. It is believed that inhibiting KMO would lead to a decrease production of toxic products downstream in this pathway, which would avoid the buildup of toxic metabolites that lead to certain disease. Kynurenine pathway metabolites—toxic metabolites in red, neuroprotective metabolites in green.

Automatic matches of the figure's words to Homo sapiens gene names (unchecked): DLX3, TDO2, IDO1, KATNB1, F11R, TSTD1, KMO, HAAO
